# Sarcoplasmic/endoplasmic reticulum calcium ATPase 1 (gene ATP2A1, UniProt Q0VCY0, BMDBP00207)

Organism: Bos taurus
Type: enzyme
EC: 7.2.2.10
General function: Inorganic ion transport and metabolism
Specific function: Key regulator of striated muscle performance by acting as the major Ca(2+) ATPase responsible for the reuptake of cytosolic Ca(2+) into the sarcoplasmic reticulum. Catalyzes the hydrolysis of ATP coupled with the translocation of calcium from the cytosol to the sarcoplasmic reticulum lumen. Contributes to calcium sequestration involved in muscular excitation/contraction.

## Pathways
Muscle/Heart Contraction (SMP0119378)

## Associated metabolites
Calcium; Magnesium; ADP; Phosphate